MNXR206238: reaction in the MetaNetX namespace

Reaction: 1-(9Z,12Z)-octadecadienoyl-sn-glycero-3-phosphocholine (MNXM1107799) + R total 2 position (MNXM1563867) = Phosphatidylcholine (MNXM1564056) + H2O (WATER)
Not balanced or not checked.

The same reaction in each source database:
- VMH PCHOLLINL_HSPLA2: Water + Phosphatidylcholine => h + R total 2 position + 1-Linoleoylglycerophosphocholine (Delta 9,12)
